zgc:162025 (ZFIN:ZDB-GENE-070424-17)
Organism: Danio rerio
Type: Gene Ontology causal activity model

Annotated activities:
- zgc:162025 has no recorded molecular function [no data found: GO_REF:0000015]
- zgc:162025 acts causally upstream of or within anterior head development [mutant phenotype: PMID 25157132]